gad1b (ZFIN:ZDB-GENE-030909-3)
Organism: Danio rerio
Type: Gene Ontology causal activity model

Annotated activities:
- gad1b acts causally upstream of or within GABA biosynthetic process [expression pattern: PMID 9634146]